Diversification of PAR signaling through receptor crosstalk
Diversification of PAR signaling through receptor crosstalk. Irene Lee-Rivera, et al. Cell Mol Biol Lett. 2022;27:77. PMC9463773, F1

PAR heterodimerization. A PAR1/PAR4—P2Y12. PAR1-PAR4 heterodimer is required for thrombin response within a wide concentration range. Activation of the Gαqpathway (black arrows), promotes ADP secretion and the consequent activation of the P2Y12 receptor. PAR4-P2Y12 dimer complex recruits β-arrestin and Akt (blue arrows) leading to the activation of integrin and platelet aggregation. On the other hand, TXA2 generation (red arrows) depends on Erk1/2 signaling triggered by the three receptors. TXA2 is involved in platelet recruitment to the site of injury. B PAR1-PAR2. PAR1 thrombin-induced activation of PAR1 in the early phases of sepsis is vascular disruptive, involving Ca2+ mobilization, and Rho/ROCK activity. The inclusion of PAR2 induces a switch to Rac1 signaling and the activation of β-arrestin-dependent ERK1/2 signaling, which is vascular protective. PAR1-PAR2 barrier protection can also depend on FXa. C PAR1-PAR3. Thrombin activation of PAR1-PAR3 increases barrier permeability, by stimulating Gα13 over Gαq activity. On this line, the activation of EPCR or PAR3 APC can mediate endothelial barrier protection by directly interacting activating PAR1

Text mining of the figure suggests these Homo sapiens genes: RHO, APC, RAC1
